iECNA114_1301: Sulfite metabolism
Organism: Escherichia coli NA114
1 reaction and 1 gene.
The model file names no subsystems; reactions are grouped by the subsystem or pathway that their identifiers have in BiGG, VMH, KEGG or MetaCyc, so a group may be only a fragment of its pathway.

1. Cyanide sulfurtransferase, EC 2.8.1.1
   Hydrogen cyanide + Thiosulfate → H+ + Sulfite + Thiocyanate  (cytosol)
   Genes: glpE
   Rhea 16883, 16884; KEGG R01931; MetaNetX MNXR138187